Piperaquine Action Pathway (PW127441)

Organism: Plasmodium falciparum
Category: Drug Action

Summary:
Piperaquine is an antimalarial agent first synthesized in the 1960's and used throughout China. Its use declined in the 1980's as piperaquine resistant strains of Plasmodium falciparum appeared and artemisinin derivatives became available. It has come back into use in combination with the artemisinin derivative Artenimol as part of the combination product Eurartesim. The mechanism of piperaquine inhibition of the haem detoxification pathway is unknown but is expected to be similar to that of Chloroquine.

Proteins:
Hemoglobin subunit alpha; Hemoglobin subunit beta; V-type proton ATPase catalytic subunit A

Genes in the diagram:
HDP, PMI, PMII, vapA

Compounds and other labels in the diagram:
Adenosine diphosphate; Adenosine triphosphate; Amino acids; Hydrogen Ion; L-amino acid; Phosphate; Protein; Water

References:
PMID 15610051, PMID 28072872, PMID 16956956, PMID 8896943, PMID 24556123, PMID 1474861, PMID 1729651, PMID 25593097, PMID 29126136